Reaction: Ethylbenzene <-> 2 H+ + Styrene (SABIO-RK)
Pathways: Ethylbenzene degradation; Microbial metabolism in diverse environments
KEGG Reaction: R05424